MNXR173851: prenylcycteine methylesterase

Reaction: Protein C-terminal S-farnesyl-L-cysteine + methanol = Protein C-terminal S-farnesyl-L-cysteine methyl ester + H2O
Not balanced or not checked.
EC numbers: 3.1.1.-

The same reaction in each source database:
- ModelSEED rxn16687 (prenylcycteine methylesterase; R09846; RXN-8409): H+ + Methanol + Protein C-terminal S-farnesyl-L-cysteine = H2O + Protein C-terminal S-farnesyl-L-cysteine methyl ester
- ModelSEED rxn32661 (RXN-8409; prenylcycteine methylesterase; rxn1358_r): H2O + Protein C-terminal S-farnesyl-L-cysteine methyl ester = H+ + Methanol + Protein C-terminal S-farnesyl-L-cysteine
